Regulon: EFG1 regulon (part 9 of 9)
Species: Candida albicans SC5314
Database: YEASTRACT+
Systematic name: CR_07890W_A
Product: KilA-N domain-containing central transcriptional regulator EFG1
Targets: 6173 genes: 676 with DNA binding evidence, 6166 with expression evidence, 669 with both
Sign: positive means that the factor raises the gene's expression

C3_00510W_A, C3_00530C_A, C3_00660W_A, C3_00990C_A, C3_01060W_A, C3_01070C_A, C3_01180C_A, C3_01220W_A, C3_01230C_A, C3_01310W_A, C3_01430W_A, C3_01440C_A, C3_01560W_A, C3_01570W_A, C3_01620W_A, C3_01740C_A, C3_01780C_A, C3_01790C_A, C3_01970C_A, C3_02040C_A, C3_02060W_A, C3_02070C_A, C3_02120W_A, C3_02360C_A, C3_02390W_A,
C3_02410C_A, PET111, YSY6, C3_02670W_A, C3_02840W_A, C3_02850C_A, C3_02870C_A, C3_02900W_A, C3_02930W_A, C3_02990C_A, BET5, C3_03070W_A, C3_03100C_A, C3_03110W_A, C3_03130C_A, DNF1, C3_03330C_A, C3_03440C_A, C3_03470W_A, C3_03670W_A, C3_03860W_A, C3_03920W_A, C3_04100W_A, C3_04120C_A, C3_04230W_A,
C3_04260W_A, C3_04440C_A, C3_04450C_A, C3_04510W_A, C3_04590W_A, C3_04630W_A, C3_04650W_A, C3_04690C_A, C3_04700W_A, C3_04730C_A, C3_04740C_A, C3_04870W_A, C3_05010C_A, C3_05060W_A, C3_05080W_A, C3_05090C_A, C3_05120C_A, C3_05140C_A, C3_05160C_A, C3_05250C_A, C3_05290C_A, C3_05380W_A, C3_05460W_A, C3_05640W_A, C3_05800W_A,
C3_05840W_A, C3_05860C_A, C3_05900W_A, C3_06040W_A, C3_06140W_A, C3_06150W_A, C3_06160C_A, C3_06390W_A, C3_06520C_A, C3_06530W_A, C3_06540C_A, C3_06550C_A, C3_06600C_A, C3_06610W_A, C3_06740W_A, C3_06920W_A, C3_06950W_A, C3_07120W_A, C3_07240W_A, C3_07280C_A, C3_07290W_A, C3_07460W_A, C3_07540C_A, C3_07550C_A, C3_07570C_A,
C3_07590W_A, C3_07600W_A, C3_07650C_A, RAD4, C3_07670W_A, C3_07920W_A, C4_00030C_A, C4_00210W_A, C4_00290C_A, C4_00460C_A, C4_00490W_A, C4_00530C_A, C4_00690C_A, C4_00700C_A, C4_00740W_A, C4_00750C_A, C4_00810C_A, C4_00850C_A, C4_00860C_A, SMF11, C4_01020C_A, C4_01090C_A, C4_01120C_A, C4_01340W_A, C4_01430C_A,
C4_01470W_A, C4_01500W_A, C4_01560C_A, C4_01570C_A, C4_01590C_A, C4_01600C_A, C4_01610C_A, C4_01620C_A, C4_01630C_A, C4_01640C_A, TAP42, C4_01730C_A, C4_01780C_A, C4_01800W_A, C4_01820C_A, C4_01930C_A, C4_02040W_A, C4_02080W_A, C4_02090C_A, C4_02150C_A, C4_02190C_A, C4_02200C_A, C4_02210W_A, HQD2, C4_02260C_A,
C4_02330C_A, C4_02520C_A, C4_02650C_A, C4_02660W_A, C4_02700W_A, C4_02720C_A, C4_02770C_A, C4_02820W_A, C4_03050C_A, DNF3, C4_03150W_A, C4_03160C_A, CPD2, C4_03400W_A, C4_03490C_A, C4_03500C_A, C4_03580W_A, C4_03700W_A, C4_03710C_A, C4_03750C_A, C4_03770W_A, C4_03880W_A, C4_03920W_A, C4_03950C_A, C4_03960W_A,
C4_04010W_A, C4_04040W_A, C4_04110W_A, C4_04140W_A, C4_04190C_A, C4_04200C_A, C4_04300C_A, C4_04360W_A, C4_04490C_A, C4_04520W_A, OMA1, C4_04600C_A, C4_04630C_A, C4_04650W_A, C4_04810C_A, C4_04930C_A, C4_04990C_A, C4_05160C_A, C4_05220C_A, C4_05230C_A, C4_05260W_A, C4_05340W_A, C4_05400C_A, C4_05580C_A, C4_05590W_A,
C4_05650W_A, C4_05730W_A, C4_05740C_A, C4_05830W_A, C4_05860W_A, C4_05870C_A, C4_05890W_A, C4_05970W_A, C4_06040W_A, MZT1, C4_06090C_A, C4_06160W_A, C4_06360C_A, C4_06370C_A, SYF1, C4_06440C_A, TCA17, C4_06470W_A, C4_06670W_A, C4_06710W_A, C4_06790W_A, C4_06860C_A, C4_06910W_A, C4_06940C_A, C4_06960W_A,
MNN46, C4_07000W_A, C4_07020C_A, C4_07040W_A, C4_07140W_A, C4_07150W_A, C5_00140C_A, C5_00170W_A, C5_00250C_A, C5_00310C_A, C5_00320W_A, C5_00510W_A, C5_00530W_A, C5_00550C_A, DNF2, C5_00780C_A, C5_00850C_A, C5_01310W_A, C5_01560C_A, C5_01710C_A, C5_01930W_A, C5_01960C_A, C5_02020C_A, C5_02070C_A, C5_02130W_A,
C5_02200W_A, C5_02220C_A, C5_02280C_A, BUD32, C5_02450W_A, C5_02520W_A, C5_02590C_A, C5_02620C_A, C5_02730C_A, C5_02740W_A, C5_02800C_A, SPT8, C5_02920W_A, SNU66, C5_03030W_A, C5_03040W_A, RUT1, C5_03100C_A, C5_03110C_A, C5_03370C_A, LSM7, C5_03440W_A, C5_03460C_A, C5_03470C_A, C5_03480C_A,
C5_03510C_A, C5_03520W_A, C5_03530C_A, C5_03650C_A, C5_03670C_A, C5_03690W_A, C5_03710C_A, C5_03770C_A, C5_03810C_A, C5_03840W_A, C5_03880C_A, C5_03920C_A, C5_03970W_A, C5_04030W_A, CWC25, C5_04120C_A, C5_04140W_A, C5_04150C_A, C5_04180W_A, C5_04260W_A, C5_04290C_A, C5_04310W_A, C5_04380C_A, C5_04420W_A, C5_04480C_A,
SPT4, C5_04640C_A, C5_04690C_A, C5_04710W_A, C5_04910W_A, C5_04960W_A, C5_04990W_A, C5_05060C_A, MSS2, C5_05180W_A, C5_05240C_A, PSY4, C6_00210W_A, C6_00290W_A, C6_00380C_A, C6_00490W_A, C6_00500C_A, C6_00520W_A, C6_00660C_A, C6_00690W_A, C6_00730W_A, C6_00800C_A, AIP5, C6_01020W_A, C6_01040C_A,
C6_01130W_A, C6_01200W_A, C6_01300W_A, C6_01340C_A, C6_01350W_A, C6_01360W_A, C6_01420C_A, C6_01470W_A, C6_01480W_A, C6_01520W_A, C6_01550C_A, C6_01560W_A, C6_01590W_A, C6_01620W_A, C6_01750C_A, C6_01780C_A, C6_01850W_A, C6_01870C_A, C6_01880W_A, C6_01890C_A, C6_01920C_A, CMI1, C6_02230W_A, C6_02250W_A, C6_02290C_A,
C6_02350C_A, C6_02420W_A, C6_02430W_A, C6_02480W_A, C6_02640C_A, C6_02900C_A, C6_02940C_A, C6_02950C_A, C6_02970C_A, C6_03110C_A, C6_03180C_A, EMF1, C6_03220W_A, C6_03240W_A, C6_03280W_A, C6_03360C_A, C6_03390W_A, C6_03470W_A, C6_03530C_A, C6_03540W_A, C6_03550C_A, C6_03570W_A, CCZ1, C6_03600C_A, C6_03620C_A,
C6_03740W_A, C6_03800C_A, PHO80, C6_04080W_A, C6_04190C_A, C6_04240W_A, C6_04300W_A, C6_04320C_A, C6_04370W_A, C6_04550C_A, C7_00120W_A, C7_00200W_A, C7_00210C_A, C7_00220W_A, C7_00310C_A, C7_00330C_A, C7_00380W_A, CTR9, C7_00590W_A, C7_00600C_A, C7_00770W_A, C7_00780W_A, C7_00810W_A, C7_00840C_A, C7_00850W_A,
C7_00880C_A, C7_01010W_A, C7_01130C_A, C7_01150W_A, C7_01170C_A, MDM12, C7_01210C_A, C7_01260W_A, C7_01390W_A, C7_01400C_A, C7_01430C_A, C7_01570C_A, C7_01650W_A, C7_01670W_A, C7_01680C_A, C7_01690W_A, C7_01700W_A, MCP1, C7_01880C_A, C7_01940C_A, C7_02010C_A, C7_02110W_A, C7_02130W_A, C7_02140W_A, C7_02190W_A,
C7_02210W_A, C7_02250W_A, C7_02260W_A, C7_02280W_A, C7_02340C_A, C7_02350C_A, C7_02360W_A, C7_02370W_A, LSM4, C7_02560W_A, C7_02600C_A, C7_02610C_A, C7_02920W_A, SAP190, C7_03140W_A, C7_03150W_A, C7_03210W_A, C7_03230C_A, C7_03400C_A, C7_03460W_A, C7_03590C_A, C7_03650W_A, C7_03680W_A, C7_03730C_A, C7_03780C_A,
C7_03820C_A, C7_03850W_A, C7_03880C_A, C7_04090C_A, C7_04160W_A, C7_04320W_A, CAN1, CAN2, CAR2, CAS5, CAT8, CCE1, CCH1, CCW14, CDA2, CDH1, CDR1, CDR2, CDR4, CEF1, CEM1, CFL2, CFL4, CGT1, CHR1,
CHS7, CHT3, CHT4, CIC1, CIS2, CKA1, CKA2, CM_00230W, CM_00240W, CM_00250W, COB, COX1, COX7, CPA1, CPA2, CRG1, CRP1, CRZ2, CR_00010C_A, CR_00220W_A, CR_00270C_A, CR_00280C_A, CR_00310C_A, CR_00370W_A, CR_00380W_A,
CR_00420W_A, CR_00450C_A, CR_00460C_A, VHR1, CR_00670C_A, CR_00700W_A, CR_00710C_A, CR_00720W_A, CR_00750C_A, CR_00820C_A, CR_00870C_A, PRP40, CR_01250C_A, CR_01260W_A, CR_01410C_A, GPI15, CR_01510C_A, CR_01530C_A, CR_01560W_A, CR_01600C_A, CR_01630C_A, ACU1, PRP24, CR_01710W_A, CR_01810C_A,
CR_02030C_A, CR_02320W_A, CR_02410W_A, CR_02420W_A, CR_02440W_A, CR_02460W_A, CR_02510W_A, CR_02550C_A, CR_02570C_A, CR_02590C_A, CR_02630C_A, CR_02660C_A, CR_02690W_A, CR_02770C_A, CR_02930W_A, CR_02940C_A, CR_02970C_A, CR_03080C_A, CR_03160W_A, CR_03180W_A, CR_03190C_A, CR_03200C_A, CR_03230W_A, CR_03240C_A, VHT1,
CR_03300C_A, CR_03310C_A, CR_03320C_A, CR_03360W_A, CR_03470W_A, CR_03480W_A, CR_03510W_A, CR_03540W_A, CR_03660C_A, CR_03710C_A, CR_03740C_A, CR_03760W_A, CR_03840C_A, TAF12L, CR_03940W_A, CR_03960C_A, CR_03980W_A, CR_04150W_A, CR_04220C_A, RON1, CR_04270C_A, CR_04330W_A, CR_04370W_A, CR_04400W_A, CR_04410W_A,
CR_04610C_A, CR_04710W_A, INO80, CR_04850C_A, CR_04860C_A, CR_04870C_A, CR_04880W_A, CR_04940W_A, CR_04970C_A, CIS305, CR_05010W_A, BIR1, CR_05130C_A, CR_05140W_A, CR_05160C_A, CIS304, CR_05210W_A, CR_05310W_A, CR_05330W_A, CR_05350W_A, CR_05470C_A, CR_05580C_A, CR_05860W_A, CR_06040W_A, CR_06060W_A,
CR_06190C_A, CR_06200C_A, CR_06220C_A, CR_06310W_A, CR_06330C_A, CR_06380C_A, CR_06430W_A, CR_06450W_A, CR_06550C_A, CR_06600C_A, CR_06680C_A, CR_06790C_A, CR_06840W_A, ORC5, CR_06970C_A, CR_06980W_A, CR_06990W_A, CR_07030C_A, CR_07160C_A, CR_07200W_A, CR_07230W_A, CR_07250C_A, CR_07260C_A, CR_07300W_A, CR_07310W_A,
CR_07480W_A, SMB1, FUN30, CR_07640C_A, CR_07680C_A, CR_07740W_A, DBP6, CR_07780W_A, CR_07820W_A, CR_07940W_A, CR_08080W_A, CR_08270W_A, CR_08310C_A, CR_08380C_A, CR_08440W_A, CR_08470W_A, CR_08580C_A, CR_08620C_A, CR_08830W_A, CR_08880C_A, CR_08940W_A, SLP3, CR_09040W_A, CR_09050C_A, CR_09100C_A,
CR_09350C_A, CR_09390C_A, PRP4, CR_09810W_A, CR_09830W_A, CR_09940W_A, CR_09990W_A, CR_10000C_A, CR_10120C_A, CR_10130W_A, CR_10170C_A, CR_10190C_A, CR_10200W_A, CR_10260W_A, CR_10310W_A, PPP1, CR_10390W_A, CR_10430C_A, CR_10470C_A, CR_10510W_A, VPS3, CR_10640W_A, CSA2, CSH1, CSI2,
CSO99, CSP1, CTA2, CTA26, CTA4, CTA7, CTA8, CTF5, CTN1, CWC22, CWH41, CWT1, CYB2, CYS3, DAC1, DAD4, DAG7, DAL1, DAL52, DAL7, DAL8, DAL81, DAO2, DAP2, DBP2,
DBP7, DBP8, DCK2, DDC1, DFR1, DIP2, DLD1, DLD2, DNA2, DOT4, DOT6, DPP1, DQD1, DRE2, DSE1, DUO1, DUR1,2, DUR3, DUR32, DUR35, DUR4, DUS4, EAF3, EBP1, ECM1,
ECM17, ECM18, ECM22, EDC3, EHT1, ELA1, ELF1, EMP46, ENA2, ENG1, ENP1, ENP2, ERD1, EST3, EXM2, FAA2, FAA2-3, FAD2, FAD3, FAR1, FAT1, FBP1, FCA1, FCR1, FCY21,
FCY24, FET3, FET33, FGR10, FGR13, FGR15, FGR18, FGR22, FGR28, FGR39, FGR43, FGR47, FGR50, FHL1, FIG1, FLC1, FLC2, FLO8, FLU1, FMO1, FOL1, FOX3, FRE3, FRE9, FRP5,
FUN31, FUS1, FYV5, GAP1, GAP2, GAP5, GAP6, GAT1, GCN4, GCS1, GDH3, GDS1, GIG1, GIT2, GLE1, GLN1, GNA1, GNP3, GPD1, GPD2, GPI19, GPM2, GPT1, GRF10, GRX1,
GST3, GTT1, GTT11, GTT12, GTT13, GUT1, GYP8, GZF3, HAC1, HAK1, HAT1, HBR1, HBR3, HCA4, HEM3, HEM4, HGT10, HGT14, HGT16, HGT20, HGT5, HGT9, HHF22, HIS5, HIS7,
HIT1, HMI1, HMO1, HMX1, HNM1, HNM4, HNT2, HOM3, HOM6, HOS3, HPC2, HPD1, HRQ2, HSP31, HST3, HST6, HSX11, HUT1, ICL1, IFA14, IFA4, IFD6, IFE1, IFF6, IFF8,
IFK2, IFR2, IFU5, ILV2, IME2, IML1, INO2, INO4, IPK2, IPT1, IRS4, ISW2, ISY1, ITS1, ITS2, JEM1, JEN1, JEN2, KCH1, KCS1, KRE5, KRE6, KRE62, KTI11, LAC1,
LAS1, LCB4, LDG3, LEU1, LEU3, LIG1, LIP2, LIP3, LIP6, LIP9, LPG20, LSM6, LYP1, LYS12, LYS14, LYS143, LYS4, MAK16, MAK32, MCM2, MCM3, MCM6, MDR1, MEC3, MED10,
MED14, MED5, MED7, MED8, MEP1, MET1, MET10, MET13, MET14, MET15, MET16, MET18, MET2, MET3, MET4, MEX67, MFA1, MIH1, MLH3, MLS1, MNN14, MNN26, MNN4, MNN45, MRR1,
MRS2, MRV1, MRV2, MRV3, MRV4, MRV5, MRV6, MRV8, MSN4, MSU1, MTG1, MTG2, MUC1, MUP1, NAD4, NAG1, NAG3, NAG4, NAN1, NAR1, NBP2, NBP35, NCE103, NCS2, NDT80,
NIK1, NIP7, NIT3, NOC4, NOG2, NOP14, NOP15, NOP6, NOP8, NOT5, NPL6, NPR2, NRG1, NSA2, NTG1, NUP, OAC1, OFD1, OFI1, OPI1, OPI3, OPT1, OPT2, OPT5, OPT8,
OPY2, OYE2, OYE22, OYE23, OYE32, PAD1, PBR1, PCL2, PDE1, PDE2, PDR16, PEL1, PET127, PEX11, PEX17, PEX7, PGA1, PGA11, PGA12, PGA15, PGA19, PGA26, PGA27, PGA30, PGA31,
PGA34, PGA37, PGA38, PGA39, PGA41, PGA48, PGA5, PGA58, PGA60, PHM5, PHO100, PHO114, PHO23, PHO4, PHO8, PHO81, PHO84, PHO87, PHO91, PIR1, PIR32, PLB1, PLC2, PMA1, PMC1,
PNC1, POL2, POP3, POT1, POT1-2, POX1, PPZ1, PRB1, PRC3, PRM1, PRM9, PRN1, PRN3, PRP22, PRP3, PRP42, PRP45, PRP5, PRR2, PRY1, PSF2, PST3, PSY2, PTH2, PTR22,
PTR3, PUS7, PUT4, PZF1, QDR1, QDR2, QDR3, RAD10, RAD14, RAD59, RAM1, RAM2, RAT1, RBE1, RBF1, RBR2, RBR3, RBT7, RCH1, RCK2, RCL1, RCN1, RDN18, RDN25, RDN58,
REI1, REP1, REX3, RFG1, RFX1, RGS2, RHB1, RHD1, RHD3, RHR2, RIT1, RIX7, RME1, RMP1, RMS1, RMT2, RNR22, RNR3, RNY11, ROA1, ROD1, ROT1, RPB4, RPB7, RPD3,
RPF1, RPM2, RPN4, RPP1, RPR1, RPS27A, RRN11, RRNS, RRP15, RRP42, RRP6, RRP8, RRP9, RSM22, RTA2, RTA3, RTF1, SAC3, SAL6, SAM35, SAM50, SAP1, SAP10, SAP3, SAP7,
SAP8, SAP9, SAP98, SAP99, SAS10, SAS3, SBA1, SCH9, SCP1, SCW11, SCW4, SEC14, SEN15, SEN2, SEO1, SET1, SET2, SET6, SFC1, SFL1, SFP1, SFU1, SGD1, SIM1, SIT1,
SIW14, SKN1, SKN2, SKO1, SLF1, SLU7, SMC2, SMC3, SMD2, SMF12, SMM1, SNM1, SNQ2, SNT1, SNU114, SOD1, SOF1, SOK1, SPB1, SPB4, SPO1, SPO11, SPO22, SPR1, SPR28,
SPT10, SPT7, SSA2, SSF1, SSN3, SSN6, SSP96, SST2, SSU1, SSU81, STE13, STE2, STN1, STP1, STP4, STR2, SUI1, SUL2, SUV3, SWD2, SWD3, SWI1, SYG1, SYS3, TAC1,
TAF60, TAR1, TBF1, TEP1, TES1, TES15, TFG1, THG1, THI4, THI6, TIP41, TLG2, TLO1, TLO11, TLO13, TLO16, TLO5, TLO7, TLO8, TNA1, TOA2, TOK1, TOP1, TPK1, TPO2,
TPO3, TPO4, TPO5, TRP4, TRP5, TRX2, TRY4, TRY6, TSC11, UGA1, UGA3, UGA4, UGT51C1, ULP3, USO1, UTP21, UTP22, UTP8, VID21, VMA10, VMA22, VPS22, VPS34, VPS4, WAL1,
WAR1, WOR2, XOG1, XUT1, YCF1, YCG1, YCP4, YDC1, YIM1, YMC2, YMX6, YOR1, YOX1, YWP1, ZCF14, ZCF18, ZCF21, ZCF22, ZCF24, ZCF25, ZCF30, ZCF31, ZCF32, ZCF35, ZCF4,
ZCF5, ZCF9, tK(UUU)3, tL(UAA)4, tM(CAU)4, tN(GUU)4, tR(CCU)1

RNA-seq analysis - WT vs TF Deletion (indirect evidence; PMID 41170998). Strain SN250. Condition: RNA-seq was performed under hyphal-inducing conditions. Strains were grown overnight in YPD at 30°C, then subjected to hyphal induction in RPMI 1640 supplemented with 10% bovine calf serum (BCS) at 37°C for 4 h. TF Efg1 contains the mutation Efg1 associated to Deletion. Genes positively regulated (1995):
AAP1, AAT21, ABP1, ABP2, ACC1, ACE2, ACF2, ACH1, ACS1, ADA2, ADAEC, ADE17, ADH1, ADH2, ADH3, ADH4, ADH5, ADP1, ADR1, AFG1, AGA1, AGO1, AGP2, AGP3, AHP1,
AHP2, AKL1, ALD5, ALD6, ALK2, ALK8, ALO1, ALS1, ALS2, ALS4, ALS7, ALS9, ALT1, AMO1, AMS1, ANT1, AOX1, AOX2, APE2, APE3, APG7, APL5, APR1, APS3, AQY1,
ARA1, ARD, ARF1, ARG1, ARG3, ARG5,6, ARG8, ARG81, ARG83, ARH2, ARO9, ARP3, ARP8, ASH1, ASR1, ASR2, ASR3, ATC1, ATG1, ATG15, ATM1, ATO1, ATO10, ATO2, ATO5,
ATO6, ATO9, ATP16, AUR1, AUT7, AXL1, AYR1, AYR2, BBC1, BCY1, BGL2, BGL22, BIO32, BLM3, BLP1, BMH1, BMT4, BMT5, BMT9, BNA4, BPH1, BRG1, BRO1, BTA1, BUB3,
BUD14, BUL1, C1_00020C_A, C1_00030C_A, C1_00090W_A, C1_00190C_A, C1_00200C_A, C1_00210C_A, C1_00310W_A, C1_00420W_A, ATG18, C1_00570C_A, C1_00580W_A, C1_00630W_A, C1_00660C_A, C1_00790W_A, C1_00860W_A, C1_01040W_A, TSC13, C1_01130W_A, GAC1, C1_01180C_A, C1_01210W_A, C1_01220C_A, C1_01360C_A,
C1_01400C_A, C1_01460W_A, C1_01470W_A, C1_01490W_A, C1_01510W_A, C1_01540W_A, C1_01610C_A, C1_01630W_A, C1_01710W_A, C1_01720C_A, C1_01840C_A, C1_01890C_A, C1_01930W_A, C1_02000W_A, C1_02040C_A, C1_02060W_A, C1_02210W_A, C1_02270C_A, C1_02320C_A, C1_02410C_A, PMP5, C1_02730W_A, C1_02780W_A, C1_02800W_A, TCB3,
C1_03120W_A, C1_03140W_A, C1_03150C_A, C1_03270W_A, ARP7, C1_03330C_A, C1_03360W_A, C1_03370W_A, SIP3, C1_03470C_A, C1_03490W_A, C1_03510C_A, C1_03690W_A, C1_03870C_A, IFD1, C1_04110W_A, C1_04180W_A, C1_04200C_A, C1_04220C_A, RPN13, C1_04270C_A, C1_04350C_A, C1_04460C_A, C1_04470C_A, C1_04490W_A,
C1_04590W_A, C1_04620W_A, C1_04640W_A, REC8, C1_04700C_A, C1_04940C_A, C1_05160C_A, C1_05200C_A, C1_05250W_A, C1_05440C_A, C1_05450W_A, C1_05520W_A, C1_05550C_A, C1_05670W_A, C1_05830W_A, C1_05890W_A, C1_06000W_A, C1_06300W_A, C1_06350W_A, C1_06430C_A, C1_06600W_A, C1_06620C_A, NAA20, C1_06660W_A, C1_06700W_A,
C1_06830W_A, C1_06860W_A, C1_06920C_A, C1_06970C_A, C1_06980C_A, C1_07010W_A, RTT102, C1_07150W_A, C1_07160C_A, C1_07220W_A, C1_07360W_A, C1_07450W_A, C1_07530W_A, C1_07640C_A, C1_07650W_A, C1_07780W_A, ECO1, C1_07840W_A, C1_07860W_A, C1_07940W_A, C1_07980C_A, C1_07990C_A, C1_08040W_A, OSH2, C1_08340C_A,
C1_08530W_A, YPK1, C1_08610C_A, C1_08700W_A, C1_08730W_A, C1_08770W_A, C1_08780W_A, C1_09000W_A, C1_09060C_A, C1_09070W_A, C1_09210C_A, C1_09220W_A, C1_09300C_A, C1_09310C_A, C1_09340C_A, EFR3, C1_09650W_A, C1_09770W_A, C1_09780C_A, CUB1, C1_09940W_A, C1_09980C_A, HNV1, C1_10060C_A, C1_10130W_A,
C1_10140C_A, C1_10170W_A, C1_10240C_A, C1_10280C_A, C1_10310W_A, C1_10320W_A, GPC1, C1_10500W_A, C1_10510W_A, TCB1, C1_10850W_A, C1_10980W_A, C1_11010C_A, C1_11050W_A, C1_11140W_A, C1_11200W_A, C1_11250W_A, C1_11260C_A, C1_11270W_A, C1_11280W_A, C1_11290W_A, C1_11320C_A, C1_11390W_A, C1_11510C_A, C1_11600W_A,
C1_11620W_A, C1_11670W_A, YSF3, C1_11690W_A, CIS312, C1_11780W_A, C1_11850W_A, C1_11890W_A, C1_11920W_A, C1_11950W_A, C1_12090C_A, C1_12140W_A, C1_12150C_A, C1_12170C_A, C1_12250C_A, C1_12400C_A, C1_12470W_A, C1_12480W_A, C1_12530C_A, C1_12580W_A, MMS2, C1_12700W_A, C1_12720C_A, C1_12740W_A, RIB7,
C1_12830C_A, C1_12860C_A, C1_12880C_A, C1_12900W_A, C1_12980W_A, C1_13000W_A, C1_13040C_A, C1_13100W_A, C1_13190W_A, C1_13240W_A, C1_13260W_A, C1_13280C_A, C1_13290W_A, C1_13330C_A, C1_13430C_A, C1_13500C_A, C1_13690C_A, C1_13810W_A, ZMS1, C1_14050C_A, C1_14060W_A, C1_14180W_A, C1_14190C_A, C1_14250C_A, C1_14320C_A,
C1_14430C_A, C1_14450C_A, RPN11, C1_14470W_A, C1_14480W_A, C1_14500C_A, C1_14520W_A, C1_14530W_A, C1_14560C_A, C1_14580C_A, C2_00060C_A, C2_00180C_A, C2_00190C_A, PRP18, C2_00220C_A, C2_00230W_A, C2_00270C_A, C2_00420W_A, C2_00490W_A, C2_00510W_A, C2_00540W_A, C2_00640W_A, C2_00650W_A, C2_00690W_A, C2_00700W_A,
C2_00740C_A, C2_00750W_A, C2_00760C_A, C2_00770W_A, C2_00890W_A, C2_00900W_A, C2_00920W_A, C2_00940W_A, C2_01040W_A, C2_01190C_A, ENT2, C2_01450C_A, C2_01530C_A, C2_01540W_A, C2_01650W_A, C2_01660C_A, C2_01760C_A, C2_01800W_A, C2_01900C_A, C2_01920C_A, C2_02150C_A, C2_02230C_A, C2_02260W_A, C2_02290C_A, C2_02360C_A,
C2_02390W_A, C2_02410W_A, C2_02420C_A, C2_02500W_A, BNA32, ECS3, C2_02920W_A, BNA31, C2_03020C_A, C2_03110W_A, C2_03140C_A, C2_03210W_A, C2_03290W_A, C2_03580W_A, C2_03760C_A, C2_03780C_A, C2_04000C_A, C2_04070C_A, C2_04110W_A, C2_04180C_A, RIM111, C2_04340C_A, C2_04410W_A, C2_04480W_A, C2_04490W_A,
C2_04610C_A, C2_04620W_A, C2_04670W_A, C2_04750W_A, C2_04770W_A, C2_04780W_A, C2_04850C_A, C2_04870C_A, C2_05130W_A, C2_05170W_A, C2_05330C_A, C2_05380W_A, C2_05530C_A, C2_05560W_A, C2_05640W_A, OSH4, C2_05770W_A, C2_05810W_A, C2_05820W_A, C2_05910W_A, C2_05990C_A, PPX1, C2_06140C_A, C2_06350C_A, C2_06400C_A,
C2_06510W_A, CIS302, C2_06560W_A, SKY2, C2_06610C_A, C2_06630C_A, C2_06710W_A, C2_06760C_A, C2_06890C_A, C2_06990W_A, C2_07010W_A, ZTA1, C2_07390C_A, C2_07430C_A, C2_07580W_A, C2_07620W_A, C2_07630C_A, C2_07700C_A, C2_07710W_A, C2_07740W_A, C2_07760W_A, C2_07790C_A, C2_07980W_A, C2_08020C_A, C2_08090W_A,
C2_08170W_A, C2_08260W_A, C2_08330W_A, C2_08340C_A, C2_08350C_A, C2_08380C_A, C2_08390W_A, C2_08400C_A, C2_08450W_A, C2_08510W_A, C2_08620W_A, C2_08630C_A, C2_08660C_A, C2_08690C_A, C2_08700C_A, C2_08720W_A, C2_08740W_A, C2_08750W_A, C2_08830W_A, IRF1, C2_08910C_A, C2_08920W_A, C2_08950W_A, C2_08960C_A, C2_09030W_A,
C2_09070C_A, C2_09280C_A, C2_09420W_A, C2_09540W_A, C2_09590C_A, C2_09620W_A, C2_09650W_A, C2_09680W_A, C2_09710C_A, C2_09760W_A, C2_09800C_A, C2_09810C_A, C2_09850C_A, C2_09880C_A, C2_09960W_A, C2_09970C_A, C2_09980W_A, C2_10000C_A, C2_10050W_A, ECS1, C2_10170C_A, C2_10330C_A, C2_10470C_A, MIG2, C2_10600W_A,
C2_10630W_A, C2_10650W_A, C2_10670W_A, C2_10860C_A, C2_10870W_A, C3_00010C_A, C3_00030C_A, C3_00050C_A, C3_00100W_A, C3_00120W_A, C3_00130C_A, C3_00140W_A, C3_00150W_A, C3_00210C_A, C3_00230C_A, C3_00360W_A, C3_00400C_A, C3_00680C_A, EIS1, C3_00910W_A, C3_00940W_A, C3_00990C_A, C3_01060W_A, C3_01130C_A, C3_01140W_A,
C3_01180C_A, C3_01220W_A, C3_01260C_A, C3_01420C_A, C3_01440C_A, C3_01510W_A, C3_01590W_A, C3_01620W_A, C3_01640C_A, C3_01660W_A, C3_01670W_A, C3_01680C_A, C3_01740C_A, C3_01820W_A, PAL1, PMP3, C3_02010C_A, C3_02140C_A, PSP2, C3_02260C_A, C3_02360C_A, C3_02570W_A, C3_02630C_A, C3_02770C_A, C3_02790W_A,
NSG2, C3_02870C_A, C3_02890C_A, C3_02900W_A, C3_02920W_A, C3_02980C_A, C3_02990C_A, C3_03000W_A, C3_03080W_A, C3_03230C_A, DNF1, C3_03410C_A, C3_03530W_A, C3_03570C_A, C3_03760W_A, C3_03770C_A, C3_04130W_A, C3_04330C_A, C3_04350C_A, C3_04440C_A, C3_04460W_A, C3_04690C_A, C3_04800C_A, C3_04810C_A, C3_04840C_A,
C3_04920C_A, NUS1, C3_05080W_A, C3_05150W_A, C3_05300C_A, C3_05360C_A, C3_05450C_A, C3_05550C_A, C3_05660C_A, C3_05750C_A, C3_05760W_A, C3_05880C_A, HAL3, C3_05990C_A, C3_06040W_A, C3_06290W_A, C3_06490W_A, C3_06550C_A, C3_06560W_A, C3_06660C_A, C3_06680C_A, C3_06710W_A, C3_06730W_A, C3_06860C_A, C3_06940W_A,
C3_07030C_A, C3_07070C_A, C3_07100C_A, C3_07120W_A, C3_07170C_A, C3_07330W_A, C3_07450C_A, C3_07460W_A, C3_07570C_A, C3_07590W_A, C3_07760C_A, C3_07840C_A, C3_07850W_A, C3_07880C_A, C3_07900C_A, C3_07910W_A, C3_07920W_A, C3_07930C_A, C3_07940W_A, VMA6, C4_00030C_A, C4_00060W_A, C4_00070C_A, C4_00080C_A, C4_00100C_A,
C4_00190W_A, C4_00250W_A, C4_00260W_A, C4_00320C_A, C4_00680W_A, C4_00770C_A, C4_00850C_A, C4_00860C_A, C4_00950C_A, SMF11, C4_01220C_A, C4_01290W_A, C4_01300W_A, C4_01310W_A, C4_01510W_A, C4_01590C_A, C4_01600C_A, C4_01610C_A, C4_01620C_A, C4_01640C_A, C4_01710C_A, C4_01720C_A, C4_01780C_A, ATG11, C4_01800W_A,
C4_01830C_A, HQD2, C4_02240C_A, C4_02330C_A, C4_02340W_A, PRE7, C4_02510W_A, C4_02520C_A, C4_02570C_A, C4_02620C_A, C4_02660W_A, C4_02690W_A, C4_02720C_A, C4_02860W_A, C4_02920W_A, C4_02930W_A, MGM1, C4_03050C_A, C4_03160C_A, C4_03230C_A, CPD2, C4_03460C_A, C4_03530W_A, C4_03600C_A, C4_03810W_A,
C4_03920W_A, C4_03930C_A, C4_03950C_A, C4_04020C_A, C4_04040W_A, C4_04110W_A, C4_04140W_A, C4_04250W_A, C4_04330C_A, C4_04360W_A, C4_04400C_A, C4_04490C_A, C4_04620C_A, C4_04660C_A, C4_04670C_A, C4_04800W_A, C4_05200C_A, PIS1, C4_05390W_A, C4_05400C_A, C4_05440C_A, C4_05590W_A, C4_05730W_A, C4_05800C_A, C4_05900C_A,
NUM11, C4_06220C_A, C4_06470W_A, C4_06620C_A, C4_06640C_A, C4_06650W_A, C4_06660W_A, C4_06730C_A, C4_06770W_A, C4_06910W_A, MNN46, C4_07000W_A, C4_07010C_A, C4_07040W_A, C4_07200C_A, C4_07210W_A, C4_07220C_A, C4_07260W_A, C5_00030W_A, C5_00040C_A, C5_00090C_A, C5_00100C_A, C5_00140C_A, C5_00330C_A, C5_00380W_A,
C5_00390C_A, C5_00510W_A, UBC13, C5_00580W_A, C5_00790C_A, C5_00810C_A, C5_01030W_A, C5_01150C_A, C5_01160C_A, C5_01200W_A, C5_01220W_A, C5_01260W_A, C5_01300C_A, C5_01420W_A, C5_01440C_A, C5_01490C_A, C5_01560C_A, C5_01880C_A, C5_01990W_A, C5_02110W_A, C5_02220C_A, PRE4, C5_02310C_A, SRG1, C5_02500C_A,
C5_02520W_A, C5_02560C_A, C5_02620C_A, C5_02680W_A, C5_02690W_A, C5_02830W_A, SPT8, C5_02920W_A, C5_03030W_A, C5_03040W_A, C5_03140C_A, C5_03150W_A, C5_03300C_A, C5_03430W_A, C5_03450W_A, C5_03480C_A, C5_03490C_A, C5_03690W_A, C5_03800W_A, C5_03830C_A, C5_03870C_A, C5_03880C_A, C5_03960W_A, C5_04170W_A, C5_04180W_A,
C5_04260W_A, C5_04360C_A, C5_04380C_A, C5_04420W_A, C5_04460C_A, C5_04470C_A, C5_04480C_A, C5_04870W_A, C5_04920C_A, C5_04940W_A, C5_04960W_A, C5_05200C_A, C5_05240C_A, C5_05360C_A, C5_05440C_A, C5_05510C_A, C6_00080C_A, C6_00170C_A, C6_00210W_A, C6_00220C_A, C6_00230W_A, C6_00250W_A, C6_00260W_A, C6_00290W_A, C6_00310W_A,
C6_00730W_A, C6_00810C_A, C6_00890W_A, C6_00930C_A, C6_00980C_A, C6_01330C_A, C6_01360W_A, C6_01370W_A, C6_01400W_A, C6_01420C_A, C6_01450C_A, C6_01490C_A, C6_01560W_A, C6_01590W_A, C6_01620W_A, C6_01810W_A, C6_01850W_A, C6_01940W_A, C6_02020C_A, C6_02030C_A, CMI1, C6_02180W_A, C6_02200C_A, C6_02210W_A, C6_02310W_A,
C6_02390W_A, C6_02400W_A, C6_02490C_A, C6_02550W_A, C6_02560W_A, VPS9, C6_02650C_A, C6_02660C_A, C6_02790C_A, C6_02930W_A, C6_02950C_A, C6_02980C_A, C6_03050C_A, C6_03070C_A, C6_03150C_A, C6_03260W_A, C6_03280W_A, C6_03310W_A, C6_03320W_A, C6_03330C_A, C6_03360C_A, C6_03370W_A, C6_03460W_A, C6_03470W_A, C6_03540W_A,
C6_03600C_A, C6_03620C_A, C6_03780C_A, PHO80, C6_03880W_A, C6_03960W_A, C6_04070C_A, C6_04080W_A, C6_04100W_A, C6_04110W_A, C6_04140C_A, C6_04230W_A, C6_04250W_A, C6_04290W_A, C6_04400W_A, C6_04410C_A, C6_04470C_A, C6_04480C_A, C6_04650W_A, C7_00030W_A, C7_00040C_A, C7_00060C_A, C7_00120W_A, C7_00130W_A, C7_00190W_A,
C7_00260C_A, C7_00300W_A, C7_00310C_A, C7_00350C_A, CTR9, C7_00630C_A, C7_00760C_A, C7_00770W_A, C7_00830C_A, C7_00850W_A, C7_00880C_A, C7_00910C_A, C7_01010W_A, MSC3, C7_01230C_A, C7_01430C_A, C7_01510W_A, C7_01680C_A, C7_01690W_A, C7_01700W_A, C7_01910C_A, C7_01960W_A, C7_01990C_A, C7_02010C_A, C7_02100W_A,
C7_02130W_A, C7_02140W_A, C7_02170C_A, C7_02220C_A, C7_02250W_A, C7_02280W_A, C7_02290W_A, C7_02360W_A, C7_02370W_A, C7_02420C_A, C7_02430C_A, C7_02470C_A, LSM4, C7_02520W_A, C7_02610C_A, C7_02850W_A, C7_02920W_A, C7_03030W_A, C7_03040W_A, C7_03150W_A, C7_03160W_A, C7_03240W_A, C7_03280C_A, C7_03410C_A, C7_03560W_A,
C7_03580C_A, C7_03680W_A, C7_03760W_A, C7_03780C_A, C7_03820C_A, C7_03830C_A, C7_03860W_A, C7_03890C_A, C7_03970C_A, C7_04060W_A, C7_04160W_A, C7_04210C_A, C7_04280C_A, C7_04310C_A, C7_04320W_A, CAM1-1, CAN1, CAN2, CAN3, CAP1, CAP4, CAR2, CAT1, CAT2, CCC1,
CCP1, CCT8, CDA2, CDC13, CDC19, CDC21, CDC34, CDC48, CDC55, CDC6, CDC68, CDC73, CDG1, CDR11, CDR3, CDR4, CDS1, CET1, CFL1, CFL4, CFL5, CHK1, CHL4, CHO1, CHS5,
CHT1, CHT2, CIP1, CIRT4B, CIT1, CMK1, CNH1, COF1, COQ4, COQ6, COX15, COX6, CPA1, CPA2, CPH2, CPR3, CPY1, CRC1, CRD2, CRG1, CRH11, CRH12, CRM1, CRN1, CRZ1,
CRZ2, CR_00040C_A, CR_00110W_A, CR_00220W_A, CR_00270C_A, CR_00290W_A, CR_00310C_A, CR_00340C_A, CR_00350W_A, CR_00420W_A, CR_00450C_A, CR_00470W_A, CR_00530W_A, CR_00650W_A, CR_00660W_A, CR_01090W_A, CR_01130W_A, CR_01220W_A, CR_01250C_A, CR_01280C_A, CR_01340W_A, CR_01510C_A, CR_01530C_A, CR_01770C_A, CR_01790C_A,
CR_01820W_A, FRK1, CR_02260C_A, CR_02300C_A, CR_02340W_A, CR_02390W_A, CR_02430C_A, CR_02510W_A, CR_02670C_A, CR_02780W_A, CR_02800C_A, CR_02880W_A, ATG13, CR_02930W_A, CR_03000C_A, CR_03120W_A, CR_03190C_A, CR_03250C_A, CR_03260W_A, CR_03300C_A, CR_03440W_A, CR_03480W_A, CR_03510W_A, CR_03520C_A, CR_03580C_A,
CR_03590C_A, CR_03620C_A, CR_03670W_A, CR_03690W_A, CR_03710C_A, CR_03730C_A, CR_04120C_A, CR_04150W_A, ARP5, CR_04220C_A, CR_04230W_A, CR_04490C_A, CR_04610C_A, CR_04620C_A, CR_04680C_A, CR_04760C_A, CR_04770C_A, CR_04820W_A, CR_04850C_A, CR_04870C_A, CR_04940W_A, CR_04970C_A, CR_05030W_A, CR_05200C_A, CR_05350W_A,
CR_05370W_A, CR_05440W_A, CR_05460W_A, CR_05470C_A, CR_05480W_A, CR_05540C_A, CR_05680C_A, CR_05750W_A, CR_05770W_A, CR_05860W_A, CR_06010W_A, CR_06070W_A, CR_06100C_A, CR_06140W_A, CR_06190C_A, CR_06200C_A, CR_06210C_A, CR_06220C_A, CR_06260W_A, CR_06290C_A, CR_06310W_A, HRD1, CR_06500C_A, CR_06510W_A, CR_06550C_A,
YBH3, ICE2, CR_06650C_A, CR_06790C_A, CR_06820W_A, CR_06870C_A, CR_07110C_A, CR_07140C_A, CR_07160C_A, CR_07170W_A, CR_07190W_A, CR_07230W_A, CR_07250C_A, CR_07500W_A, CR_07540C_A, CR_07680C_A, CR_07700W_A, CR_07820W_A, CR_07830C_A, CR_07840C_A, CR_07910C_A, CR_07920W_A, CR_08040W_A, CR_08050C_A, CR_08080W_A,
CR_08170C_A, CR_08200C_A, CR_08290W_A, CR_08300C_A, CR_08310C_A, CR_08410W_A, CR_08420W_A, CR_08550W_A, CR_08650C_A, CR_08670C_A, CR_08710W_A, CR_08830W_A, CR_08880C_A, CR_08900C_A, CR_08920W_A, SLP3, CR_09040W_A, CR_09060W_A, CR_09100C_A, CR_09140C_A, CR_09150W_A, CR_09190C_A, CR_09330C_A, UBC7, CR_09390C_A,
CR_09460C_A, CR_09500C_A, CR_09560C_A, CR_09570W_A, CR_09580C_A, CR_09590W_A, CR_09610C_A, CR_09620C_A, CR_09670C_A, CR_09700W_A, CR_09750C_A, CR_09830W_A, GNP2, CR_09930W_A, CR_10020C_A, CR_10230W_A, CR_10310W_A, CR_10380C_A, CR_10420W_A, VPS3, CR_10600C_A, CR_10730C_A, CR_10770W_A, CR_10800C_A, CR_10810C_A,
CR_10830C_A, CSA1, CSA2, CSH3, CSO99, CSP1, CSP2, CSP37, CST5, CTA1, CTA3, CTA4, CTF1, CTF5, CTN1, CTN3, CTR2, CUE5, CUP1, CUP9, CYB2, CZF1, DAG7, DAL1, DAL4,
DAL5, DAL52, DAL7, DAL8, DAL9, DAO1, DBF2, DCK1, DCP2, DCW1, DDI1, DDR48, DEM1, DES1, DFG10, DFI1, DIP5, DLD1, DOG1, DOS2, DOT1, DOT5, DPP2, DRE2, DUG3,
DUR3, EAF7, EAP1, ECI1, ECM21, ECM22, ECM29, ECM38, ECM4, ECM42, EFB1, EFG1, EFT2, EHD3, EHT1, EMC9, ENO1, ENT3, EPL1, ERG1, ERG10, ERG11, ERG13, ERG24, ERG251,
ERG26, ERG27, ERG28, ERG4, ERG5, ERG7, ERV1, EST1, ETR1, FAA2, FAA2-1, FAA2-3, FAA21, FAA4, FAB1, FAD1, FAS1, FAS2, FBP1, FCR1, FCY2, FDH1, FET3, FET31, FET34,
FGR13, FGR14, FGR17, FGR18, FGR2, FGR22, FGR24, FGR3, FGR32, FGR38, FGR46, FIG1, FLC1, FLO8, FMA1, FMO1, FMO2, FMP27, FMP45, FOX2, FOX3, FPG1, FRE3, FRE7, FRE9,
FRP1, FRP3, FRP5, FRP6, FTH1, FTR1, FTR2, FUM11, FUN12, FUN31, FUR4, GAC2, GAD1, GAL1, GAL10, GAL102, GAL4, GAL7, GAP2, GAP4, GAP6, GCA1, GCA2, GDB1, GDH2,
GDI1, GEF2, GGA2, GIT3, GLC3, GLE1, GLG2, GLK1, GLK4, GLN3, GLO2, GLX3, GND1, GNP1, GNP3, GOR1, GPH1, GPM1, GPR1, GPT1, GRE2, GRE3, GRX1, GSC1, GSL2,
GST1, GST2, GST3, GSY1, GTT11, GTT12, GTT13, GUP1, GUT2, GWT1, GYP7, HAL21, HAL22, HAL9, HAP2, HAP41, HAP42, HAP43, HAT2, HBR2, HCR1, HEM1, HEM15, HEX1, HGT1,
HGT10, HGT12, HGT13, HGT14, HGT17, HGT18, HGT19, HGT2, HGT3, HGT4, HGT5, HGT6, HGT7, HGT8, HGT9, HHF1, HHO1, HHT1, HHT2, HHT21, HIS1, HMO1, HMS1, BIO5, HNM4,
HNT1, HOC1, HOF1, HOL4, HOS3, HPA2, HPD1, HRQ2, HRR25, HSE1, HSK3, HSM3, HSP104, HSP12, HSP21, HSP30, HSP31, HSP70, HSP78, HST1, HST6, HST7, HTA1, HTA2, HTB1,
HXK1, HXK2, HXT5, HYR1, HYR3, HYR4, IAH1, ICL1, IFD3, IFE1, IFE2, IFF11, IFF3, IFF4, IFF5, IFF9, IFG3, IFI3, IFK2, IFM3, IFR1, IFU5, IME2, IML2, INN1,
INO2, INO4, IPP1, IRO1, ISA1, ISA2, IST2, ISU1, ITS1, ITS2, JEN1, JEN2, KAR4, KEM1, KIC1, KIN2, KIN3, KIS1, KIS2, KNS1, KOG1, KRE62, KSP1, LAP3, LAP4,
LAP41, LDG3, LEU1, LEU2, LEU4, LEU42, LEU5, LIP2, LIP8, LIP9, LPG20, LPI9, LPT1, LSP1, LYP1, LYS12, LYS142, LYS143, MAF1, MAL2, MAL31, MCM1, MSC7, MCT1, MDG1,
MDH1, MDH1-3, MDM34, MDN1, MDR1, MED3, MED5, MEP2, MET14, MET15, MET3, MET4, MFALPHA, MGE1, MHP1, MIF2, MIG1, MIT1, MLH3, MLP1, MLS1, MMD1, MNN13, MNN21, MNN22,
MNN4, MNR2, MODF, MOH1, MP65, MPT5, MRF1, MRV1, MRV2, MRV5, MRV8, MSN4, MSN5, MSO1, MTLALPHA1, MTLALPHA2, MUC1, MUM2, MUQ1, MVD, MXR1, MYO5, NAB3, NAD1, NAG6,
NAT5, NBP2, NBP35, NCE102, NCP1, NCR1, NGT1, NHX1, NOT4, NPL3, NPR1, NRG1, NUO1, NUP159, OBPALPHA, OFI1, OFR1, OLE1, OP4, OPT1, OPT2, OPT3, OPT4, OPT5, OPT6,
OPT7, ORC3, ORF298, ORM1, OSM1, OSM2, OXR1, OYE22, OYE32, PAD1, PAN1, PAPALPHA, PBR1, PCD1, PCK1, PCL5, PCT1, PDC12, PDE1, PDK2, PDR16, PDX3, PEX1, PEX11, PEX12,
PEX13, PEX14, PEX17, PEX19, PEX2, PEX22, PEX3, PEX4, PEX5, PEX6, PEX7, PEX8, PFK26, PGA1, PGA10, PGA11, PGA13, PGA15, PGA17, PGA18, PGA19, PGA23, PGA25, PGA26, PGA28,
PGA31, PGA32, PGA33, PGA37, PGA4, PGA42, PGA43, PGA44, PGA45, PGA46, PGA48, PGA49, PGA52, PGA53, PGA55, PGA57, PGA58, PGA60, PGA62, PGA7, PGI1, PGK1, PGM2, PHHB, PHO100,
PHO88, PHR2, PHR3, PIKALPHA, PIL1, PIM1, PIN3, PIR1, PKH2, PKH3, PLB3, PLB4.5, PNG2, PNP1, POL93, POR1, POS5, POT1, POT1-2, POX1, POX1-3, POX18, PPH21, PPS1, PRB1,
PRC2, PRC3, PRE1, PRE10, PRE2, PRE3, PRE5, PRM1, PRN1, PRN3, PRO3, PRP13, PRX1, PRY1, PSA2, PSD1, PSP1, PST1, PST2, PST3, PTC2, PTC4, PTC5, PTC6, PTK2,
PTP1, PTP2, PTR2, PTR22, PUP1, PUP2, PUT1, PXA1, PXA2, PXP2, QCR8, RAD14, RAD23, RAD3, RAS2, RBK1, RBR1, RBR2, RBT5, RBT7, RCA1, RCT1, RDN18, RDN25, RDN5,
RDN58, REG1, REP1, REV3, RFA1, RGA2, RGD3, RGS2, RGT1, RHD2, RHD3, RHO2, RIB1, RIB3, RIB4, RIB5, RIM101, RIM11, RIM15, RIM21, RIM8, RLM1, RME1, RNH1, RNY11,
ROB1, RPG1A, RPL4B, RPN1, RPN10, RPN2, RPN3, RPN7, RPN8, RPO21, RPP0, RPR1, RPR2, RPT1, RPT2, RRD1, RSN1, RTS1, RVS161, RVS162, RVS167, RXT3, SAC6, SAC7, SAM2,
SAM35, SAP3, SAP4, SAP6, SAP9, SBP1, SCL1, SCR1, SCS7, SCT2, SCW4, SDS24, SEC1, SEC2, SEC3, SEC4, SEC6, SEC65, SEC9, SEH1, SEN1, SEP7, SET3, SFC1, SFL2,
SFP1, SFT2, SGA1, SGS1, SGT2, SHP1, SIP5, SIS1, SIT1, SIT4, SKN2, SLA1, SLA2, SLD1, KER1, SLR1, SMF12, SMI1, SMP2, SNF1, SNF7, SNR52, SNT1, SOD3, SOD4,
SOD5, SOD6, SOL1, SOL3, SOU1, SOU2, SPA2, SPF1, SPO1, SPO11, SPO7, SPO72, SPO75, SPR1, SPS20, SPT20, SPT23, SPT5, SRB1, SRT1, SSB1, SSD1, SSK1, SSK2, SSN6,
SSP96, SSR1, SST2, SSU1, SSY1, STB3, STD1, STE3, STF2, STP1, STP2, STP4, STT4, STV1, SUA71, SUL2, SUN41, SUR7, SVF1, SWC4, SWE1, SWI6, SYS3, TAF145, TAF19,
TAL1, TAR1, TBP1, TCC1, TCO89, TDH3, TEC1, TEF2, TEF4, TEL1, TERT, TES15, TFG1, TFS1, TGL99, THI20, THI4, THI6, TIF4631, TIM22, TKL1, TOK1, TOM1, TOR1, TPI1,
TPK2, TPO2, TPS1, TPS2, TPS3, TRA1, TRP1, TRP99, TRS20, TRX1, TRY4, TRY5, TSM1, TUB1, TUP1, TUS1, UBA1, UBC15, UBC8, UBP1, UCF1, UGA1, UGA11, UGA2, UGA3,
UGA6, UME6, UME7, UPC2, URA1, URA6, URE2, VAC8, VCX1, VID21, VID27, VMA10, VMA11, VMA8, VPS13, VPS2, VPS21, VPS27, VPS28, VPS36, VPS4, VPS70, VPS8, VRP1, WAL1,
WH11, WHI3, WOR4, WSC2, XKS1, XYL2, YAE1, YAK1, YCF1, YCP4, YDC1, YHB1, YHB4, YME1, YPT1, YTH1, YUH2, YVC1, ZCF10, ZCF13, ZCF15, ZCF16, ZCF21, ZCF22, ZCF23,
ZCF24, ZCF26, ZCF29, ZCF32, ZCF38, ZCF4, ZCF9, ZNC1, ZWF1, tD(GUC)5, tD(GUC)6, tG(CCC)1, tG(GCC)5, tK(UUU)2, tL(CAA)4, tN(GUU)1, tP(AGG)1, tP(UGG)1, tR(CCU)1, tW(CCA)2
